Starch biosynthesis in Zea mays (Maize)

Class: Glycan biosynthesis

Member: Glucose-1-phosphate adenylyltransferase large subunit 2, chloroplastic/amyloplastic, gene AGP2, UniProt P55234, EC 2.7.7.27
  alpha-D-glucose 1-phosphate + ATP + H(+) = ADP-alpha-D-glucose + diphosphate [RHEA:12120]
  Regulation: Activated by 3'phosphoglycerate, inhibited by orthophosphate. Allosteric regulation.
  Location: Plastid, chloroplast. Plastid, amyloplast
Member: Fructokinase-1, gene FRK1, UniProt Q6XZ79, EC 2.7.1.4
  D-fructose + ATP = D-fructose 6-phosphate + ADP + H(+) [RHEA:16125]
  Regulation: Inhibited at high fructose.
  Function: May play an important role in maintaining the flux of carbon towards starch formation in endosperm. May also be involved in a sugar-sensing pathway.
Member: Fructokinase-2, gene FRK2, UniProt Q6XZ78, EC 2.7.1.4
  D-fructose + ATP = D-fructose 6-phosphate + ADP + H(+) [RHEA:16125]
  Regulation: Inhibited at high fructose.
  Function: May play an important role in maintaining the flux of carbon towards starch formation. May also be involved in a sugar-sensing pathway.
Member: Glucose-1-phosphate adenylyltransferase small subunit, gene GLG1, UniProt P55240, EC 2.7.7.27
  alpha-D-glucose 1-phosphate + ATP + H(+) = ADP-alpha-D-glucose + diphosphate [RHEA:12120]
  Regulation: Activated by 3'phosphoglycerate, inhibited by orthophosphate. Allosteric regulation.
  Location: Plastid, chloroplast. Plastid, amyloplast
  Function: This protein plays a role in synthesis of starch. It catalyzes the synthesis of the activated glycosyl donor, ADP-glucose from Glc-1-P and ATP.
Member: 1,4-alpha-glucan-branching enzyme 2, chloroplastic/amyloplastic, gene SBE1, UniProt Q08047, EC 2.4.1.18
  Transfers a segment of a (1->4)-alpha-D-glucan chain to a primary hydroxy group in a similar glucan chain.
  Location: Plastid, chloroplast. Plastid, amyloplast
Member: Glucose-1-phosphate adenylyltransferase large subunit 1, chloroplastic/amyloplastic, gene SH2, UniProt P55241, EC 2.7.7.27
  alpha-D-glucose 1-phosphate + ATP + H(+) = ADP-alpha-D-glucose + diphosphate [RHEA:12120]
  Regulation: Activated by 3'phosphoglycerate, inhibited by orthophosphate. Allosteric regulation.
  Location: Plastid, chloroplast. Plastid, amyloplast
Member: Isoamylase SU1, chloroplastic, gene SU1, UniProt O22637, EC 3.2.1.68
  Hydrolysis of (1->6)-alpha-D-glucosidic branch linkages in glycogen, amylopectin and their beta-limit dextrins. PMID:9625695
  Location: Plastid, chloroplast
  Function: Isoamylase starch-debranching enzyme involved in amylopectin biosynthesis in endosperm (PubMed:7773016, PubMed:9625695). Functions by removing excess branches or improper branches that interfere with the formation of double helices of the cluster chains of amylopectin and crystallization of starch (PubMed:9625695).
  Evidence for the pathway: curator inference
Member: Granule-bound starch synthase 1, chloroplastic/amyloplastic, gene WAXY, UniProt P04713, EC 2.4.1.242
  an NDP-alpha-D-glucose + [(1->4)-alpha-D-glucosyl](n) = [(1->4)-alpha-D-glucosyl](n+1) + a ribonucleoside 5'-diphosphate + H(+) [RHEA:15873]
  Location: Plastid, chloroplast. Plastid, amyloplast
  Function: Required for the synthesis of amylose in endosperm.
